AsmI, monooxygenase (MITE MITE0000369; uniprot A0A7H8P372, genpept QCE20604.1)

Organism: Streptomyces sp. NA03103
Cluster: ashimide A, ashimide B (MIBiG BGC0002288)
Cofactors: Heme, Fe
AsmI oxidizes the alkene group of a benzoxazolinate moiety in ashimide biosynthesis

Reaction 1: monooxygenation. AsmI is directly involved in the oxidation of the alkene group of benzoxazolinate
  C=C1Oc2cccc(C(=O)OC[C@@H]3NC(=O)[C@]4(CO)N(C)C(=O)CN4C3=O)c2NC1=O => CN1C(=O)CN2C(=O)[C@H](COC(=O)c3cccc4c3NC(=O)C3(CO3)O4)NC(=O)[C@]12CO [intermediate]
  reaction SMARTS: [#6:1]=[#6:2]1-[#8:31]-[#6:7]2:[#6:8]:[#6:9]:[#6:10]:[#6:11](-[#6:12](=[#8:30])-[#8:13]-[#6:14]/[#6@@:15]3-[#7:29]-[#6:27](=[#8:28])-[#6@:19]4(\[#6:25]-[#8:26])-[#7:20](-[#6:24])-[#6:21](=[#8:23])-[#6:22]-[#7:18]-4-[#6:16]-3=[#8:17]):[#6:6]:2-[#7:5]-[#6:3]-1=[#8:4]>>[#6:1]1-[#8]-[#6:2]2-1-[#8:31]-[#6:7]1:[#6:8]:[#6:9]:[#6:10]:[#6:11](-[#6:12](=[#8:30])-[#8:13]-[#6:14]/[#6@@:15]3-[#7:29]-[#6:27](=[#8:28])-[#6@:19]4(\[#6:25]-[#8:26])-[#7:20](-[#6:24])-[#6:21](=[#8:23])-[#6:22]-[#7:18]-4-[#6:16]-3=[#8:17]):[#6:6]:1-[#7:5]-[#6:3]-2=[#8:4]
  evidence: In vitro assay, Knock-out studies; doi:10.1039/C8SC05670F
Reaction 2: monooxygenation. AsmI is directly involved in the oxidation of the alkene group of benzoxazolinate
  C=C1Oc2cccc(C(=O)OC[C@@H]3NC(=O)[C@]4(CCl)N(C)C(=O)CN4C3=O)c2NC1=O => CN1C(=O)CN2C(=O)[C@H](COC(=O)c3cccc4c3NC(=O)C3(CO3)O4)NC(=O)[C@]12CCl [intermediate]
  reaction SMARTS: [#6:1]=[#6:2]1-[#6:30](=[#8:31])-[#7:29]-[#6:28]2:[#6:4](:[#6:5]:[#6:6]:[#6:7]:[#6:8]:2-[#6:9](-[#8:11]-[#6:12]\[#6@:13]2-[#6:26](=[#8:27])-[#7:25]3-[#6@:17](-[#7:20](-[#6:22](-[#6:24]-3)=[#8:23])-[#6:21])(/[#6:18]-[Cl:19])-[#6:15](=[#8:16])-[#7:14]-2)=[#8:10])-[#8:3]-1>>[#6:1]1-[#8]-[#6:2]2-1-[#6:30](=[#8:31])-[#7:29]-[#6:28]1:[#6:4](:[#6:5]:[#6:6]:[#6:7]:[#6:8]:1-[#6:9](-[#8:11]-[#6:12]\[#6@:13]1-[#6:26](=[#8:27])-[#7:25]3-[#6@:17](-[#7:20](-[#6:22](-[#6:24]-3)=[#8:23])-[#6:21])(/[#6:18]-[Cl:19])-[#6:15](=[#8:16])-[#7:14]-1)=[#8:10])-[#8:3]-2
  evidence: In vitro assay, Knock-out studies; doi:10.1039/C8SC05670F

References: doi:10.1039/C8SC05670F